desoxyhemigossypol-6-methyl ether (cpd25719) in ModelSEED biochemistry

formula C16H18O3, charge 0, mass 258.0; SMILES COc1c(O)c2c3c(cc(C)cc3c1C(C)C)OC2; InChIKey ZMCDJIAUWJBTEN-UHFFFAOYSA-N

MetaCyc CPD-9528

Formed in:
- S-Adenosyl-L-methionine + desoxyhemigossypol <=> S-Adenosyl-homocysteine + H+ + desoxyhemigossypol-6-methyl ether (rxn25327, EC 2.1.1.-)
Consumed in:
- H2O + O2 + desoxyhemigossypol-6-methyl ether <=> H2O2 + hemigossypol-6-methyl ether (rxn25329)